Darbufelone mesylate (USAN)
KEGG drug D03652

Properties
  Formula: C18H24N2O2S. CH4SO3
  Exact mass: 428.1440
  Mol weight: 428.57

Efficacy
  Anti-inflammatory, Arachidonate 5-lipoxygenase inhibitor, COX-2 inhibitor

Targets
  ALOX5
  PTGS2 (COX2)

Pathways of the targets
  Arachidonic acid metabolism (hsa00590)

Class
  Anti-inflammatory
  DG01504  Nonsteroidal anti-inflammatory drug (NSAID)

Classification
  Drug groups > Anti-inflammatory > DG01504  Nonsteroidal anti-inflammatory drug (NSAID)
  Target-based classification of drugs > Enzymes > Oxidoreductases (EC1) > Dioxygenases > ALOX5
  Target-based classification of drugs > Enzymes > Oxidoreductases (EC1) > Prostaglandin synthase > PTGS2 (COX2)

Cross-references
  CAS: 139340-56-0
  PubChem: 17397750
  LigandBox: D03652
